Simplified pathways of coenzyme A synthesis and metabolism
Emergency Management of Intoxication‐Type Inherited Metabolic Disorders. J. Dexter Tarr, et al. J Inherit Metab Dis. 2025 Feb 14;48(2). PMC11828970, F4

Simplified pathways of coenzyme A synthesis and metabolism. TCA, tricarboxylic acid
